Pathogenetic view of WD
Clinical features of Wilson disease. Wolfgang Stremmel, et al. Ann Transl Med. 2019 Apr;7(Suppl 2):S61. PMC6531660, Figure 1

Pathogenetic view of WD. (A) Absorbed copper binds to albumin for transport via portal blood to hepatocytes, where it enters through the plasma membrane-localized copper transporter (CTR1). Within the cell it is immediately deposited bound to MT. The so-called antioxidant protein 1 (ATOX1) serves as chaperone for delivery to the TGN, where ATP7B transports copper into the lumen for binding to apo-ceruloplasmin (Apo-CP) which as copper-loaded ceruloplasmin (Cu-CP) is excreted to blood (main copper bound protein in blood). A second vesicular pathway directs copper from the TGN to bile, also mediated by ATP7B. (B) In WD ATP7B is lacking prohibiting TGN directed transfer of copper to ceruloplasmin and bile. Consequently, copper is intermediately accumulated in the stimulated MT pool, from where it is deposited in lysosomes. (C) In the destructive phase the copper-loading capacity of lysosomes is exceeded. They burst and release there acidic, free copper-loaded content to cytosol which results in cellular damage and finally cell death. This causes the release of cellular free copper to blood. It is bound loosely to albumin and delivered to other organs, particularly to the brain. There cellular damage occurs via free radical injury. WD, Wilson disease; TGN, trans-Golgi-network.
